MetaCyc pathway: (3S)-linalool biosynthesis

2 reactions in ModelSEED biochemistry, ordered through shared intermediates.

1. rxn01213 | GPPSYN-RXN | Isopentenyldiphosphate + DMAPP => PPi + Geranyldiphosphate | EC 2.5.1.1
2. rxn07447 | geranyl-diphosphate diphosphate-lyase [(3S)-linalool-forming] | H2O + Geranyldiphosphate => PPi + (+)-Linalool | EC 4.2.3.-, 4.2.3.25

Classes: Linalool Biosynthesis; Monoterpenoid Biosynthesis; Terpenoid Biosynthesis; Secondary Metabolite Biosynthesis

Contained in: superpathway of linalool biosynthesis

Contains: geranyl diphosphate biosynthesis